1-hexadecanoyl-sn-glycero-3-phospho-(1'-sn-glycerol) + hexadecanoyl-CoA = 1,2-dihexadecanoyl-sn-glycero-3-phospho-(1'-sn-glycerol) + CoA
Rhea reaction RHEA:35851

Left side:
- 1-hexadecanoyl-sn-glycero-3-phospho-(1'-sn-glycerol) [1-hexadecanoyl-sn-glycero-3-phospho-(1'-sn-glycerol)(1−)]: CHEBI:75158; formula C22H44O9P, charge -1; SMILES CCCCCCCCCCCCCCCC(=O)OC[C@@H](O)COP(=O)([O-])OC[C@@H](O)CO
- hexadecanoyl-CoA [palmitoyl-CoA(4−)]: CHEBI:57379; formula C37H62N7O17P3S, charge -4; SMILES CCCCCCCCCCCCCCCC(=O)SCCNC(=O)CCNC(=O)[C@H](O)C(C)(C)COP(=O)([O-])OP(=O)([O-])OC[C@H]1O[C@@H](n2cnc3c(N)ncnc32)[C@H](O)[C@@H]1OP(=O)([O-])[O-]
Right side:
- 1,2-dihexadecanoyl-sn-glycero-3-phospho-(1'-sn-glycerol) [1,2-dipalmitoyl-sn-glycero-3-phospho-(1'-sn-glycerol)(1−)]: CHEBI:72829; formula C38H74O10P, charge -1; SMILES CCCCCCCCCCCCCCCC(=O)OC[C@H](COP(=O)([O-])OC[C@@H](O)CO)OC(=O)CCCCCCCCCCCCCCC
- CoA [coenzyme A(4−)]: CHEBI:57287; formula C21H32N7O16P3S, charge -4; SMILES CC(C)(COP(=O)([O-])OP(=O)([O-])OC[C@H]1O[C@@H](n2cnc3c(N)ncnc32)[C@H](O)[C@@H]1OP(=O)([O-])[O-])[C@@H](O)C(=O)NCCC(=O)NCCS
Reaction SMILES (left to right): CCCCCCCCCCCCCCCC(=O)OC[C@@H](O)COP(=O)([O-])OC[C@@H](O)CO.CCCCCCCCCCCCCCCC(=O)SCCNC(=O)CCNC(=O)[C@H](O)C(C)(C)COP(=O)([O-])OP(=O)([O-])OC[C@H]1O[C@@H](N2C=NC3=C2N=CN=C3N)[C@H](O)[C@@H]1OP(=O)([O-])[O-]>>CCCCCCCCCCCCCCCC(=O)OC[C@H](COP(=O)([O-])OC[C@@H](O)CO)OC(=O)CCCCCCCCCCCCCCC.CC(C)(COP(=O)([O-])OP(=O)([O-])OC[C@H]1O[C@@H](N2C=NC3=C2N=CN=C3N)[C@H](O)[C@@H]1OP(=O)([O-])[O-])[C@@H](O)C(=O)NCCC(=O)NCCS
Status: approved, chemically balanced.
Specific form of: 1-acyl-sn-glycero-3-phospho-(1'-sn-glycerol) + hexadecanoyl-CoA = 1-acyl-2-hexadecanoyl-sn-glycero-3-phospho-(1'-sn-glycerol) + CoA (RHEA:37807)

Enzymes curated in Swiss-Prot (10 proteins, 5 organisms):
- Homo sapiens (Human): LCLAT1, Lysocardiolipin acyltransferase 1 (Q6UWP7; physiological direction left-to-right; experimental; PMID:19075029); LPCAT1, Lysophosphatidylcholine acyltransferase 1 (Q8NF37; physiological direction left-to-right; by similarity); LPGAT1, Acyl-CoA:lysophosphatidylglycerol acyltransferase 1 (Q92604; physiological direction left-to-right; experimental; PMID:15485873)
- Mus musculus (Mouse): Lpcat1, Lysophosphatidylcholine acyltransferase 1 (Q3TFD2; physiological direction left-to-right; experimental; PMID:16704971); Lclat1, Lysocardiolipin acyltransferase 1 (Q3UN02; physiological direction left-to-right; by similarity); Lpgat1, Acyl-CoA:lysophosphatidylglycerol acyltransferase 1 (Q91YX5; physiological direction left-to-right; by similarity)
- Danio rerio (Zebrafish) (Brachydanio rerio): lpcat1, Lysophosphatidylcholine acyltransferase 1 (Q1LWG4; physiological direction left-to-right; by similarity); lclat1, Lysocardiolipin acyltransferase 1 (Q6NYV8; physiological direction left-to-right; by similarity)
- Gallus gallus (Chicken): LCLAT1, Lysocardiolipin acyltransferase 1 (Q5F3X0; physiological direction left-to-right; by similarity)
- Rattus norvegicus (Rat): Lpcat1, Lysophosphatidylcholine acyltransferase 1 (Q1HAQ0; physiological direction left-to-right; by similarity)

Literature: PMID:19075029, PMID:15485873, PMID:16704971
